EC 2.3.1.238: monacolin J acid methylbutanoate transferase

Class: Transferases (EC 2.-.-.-) > Acyltransferases (EC 2.3.-.-) > Transferring groups other than amino-acyl groups (EC 2.3.1.-)
Reaction catalysed:
- monacolin J carboxylate + (S)-2-methylbutanoyl-[2-methylbutanoate polyketide synthase] = lovastatin carboxylate + holo-[2-methylbutanoate polyketide synthase]
Rhea reactions: monacolin J carboxylate + (S)-2-methylbutanoyl-[2-methylbutanoate polyketide synthase] = lovastatin carboxylate + holo-[2-methylbutanoate polyketide synthase] (RHEA:43064)
Comments:
- The enzyme catalyzes the ultimate reaction in the lovastatin biosynthesis pathway of the filamentous fungus Aspergillus terreus.
Pathways recorded on its proteins:
- Polyketide biosynthesis; lovastatin biosynthesis (3)

Swiss-Prot proteins (3 in 3 organisms):
- Aspergillus terreus: lovD (Q9Y7D1)
- Aspergillus terreus (strain NIH 2624 / FGSC A1156): ATEG_09964 (Q0C8M0)
- Monascus pilosus (Red mold): mokF (Q3S2U2)
